Caption: The shikimic acid biosynthetic pathway that creates phenylpropanoids.
Paper: Fundamental Chemistry of Essential Oils and Volatile Organic Compounds, Methods of Analysis and Authentication. Nicholas J. Sadgrove, et al. Plants (Basel). 2022 Mar;11(6):789. PMC8955314, F4
Pathway figure: Fundamental Chemistry of Essential Oils and Volatile Organic Compounds, Methods of Analysis and Authentication
